Citrate Cycle  TCA in Lactiplantibacillus plantarum WCFS1
Subsystem of OptFlux repository model iBT721, a genome-scale metabolic model of Lactiplantibacillus plantarum WCFS1. It holds 1 reaction and 6 genes.

- Citrate => Acetate + Oxaloacetate in the cytosol. Citrate lyase (EC 4.1.3.6), encoded by lp_1093 and lp_1106 and lp_1107 and lp_1108 and lp_1109 and lp_1114.

Genes: lp_1093, lp_1106, lp_1107, lp_1108, lp_1109, lp_1114